Ppic (MGI:MGI:97751)
Organism: Mus musculus
Type: Gene Ontology causal activity model

Annotated activities:
- Ppic has protein binding; input Lgals3bp [physical interaction: PMID 8341703]